Relations of Homo sapiens CYP2D6 in Comparative Toxicogenomics Database, through Pathway Commons
Gene-to-gene relations here were derived automatically, often by joining two papers through a shared chemical. They need not mean that one gene acts on the other.

CYP2D6 catalyses a step that follows the step catalysed by ALB [PMID 17618427, 21277363]; CYP1A1 [PMID 28478157, 31629065]; CYP1A2 [PMID 21277363, 28478157, 31629065]; CYP1B1 [PMID 28478157, 31629065]; CYP2A13 [PMID 28478157, 31629065]; CYP2A6 [PMID 28478157, 31629065]; CYP2B6 [PMID 28478157, 31629065]; CYP2C18 [PMID 28478157, 31629065]; CYP2C19 [PMID 28478157, 31629065]; CYP2C8 [PMID 15155557, 17286541, 28478157, 31629065]; CYP2C9 [PMID 21277363]; CYP2E1 [PMID 28478157, 31629065]; CYP3A4 [PMID 24246759, 28478157, 31629065]; CYP3A5 [PMID 28478157, 31629065]; CYP3A7 [PMID 28478157, 31629065]; ESR1 [PMID 21277363, 27273787]; GSTP1 [PMID 24246759]; GSTT1 [PMID 10780264, 15935803, 21402134]; MED25 [PMID 21277363, 27273787]; SULT1A1 [PMID 29285606, 30120701].
CYP2D6 catalyses a step that precedes the step catalysed by ABCB1 [PMID 12584158, 15625333, 15932952, 16595712, 21241245, 23748253]; COMT [PMID 11160877, 26763401]; CYP1A2 [PMID 29285606]; CYP2B6 [PMID 29285606]; CYP2C19 [PMID 29285606]; CYP2C8 [PMID 28478157, 29285606, 31629065]; CYP2C9 [PMID 14557374, 23850985, 28478157, 29285606, 31629065]; CYP3A4 [PMID 15155557, 15988119, 21606622, 21915887, 23850985, 28478157 and 4 more]; CYP3A5 [PMID 15155557, 15988119, 21606622, 21915887, 23850985, 29285606 and 2 more]; GPX1 [PMID 8428933, 15184668, 25061110]; GPX2 [PMID 8428933, 25061110]; GSTA1 [PMID 8886613, 9084911, 15946636, 31102647]; GSTA2 [PMID 9084911, 9877184, 15946636, 28478157, 31102647, 31629065]; GSTA4 [PMID 14727915, 28478157, 31102647, 31629065]; GSTM1 [PMID 6095330, 7826396, 8886613, 9084911, 9545290, 10973735 and 1 more]; GSTM2 [PMID 8924604, 10858281, 28478157, 31102647, 31629065]; GSTM3 [PMID 9545290, 31102647]; GSTM4 [PMID 28478157, 31629065]; GSTP1 [PMID 7826396, 8886613, 9877184, 15231573, 24246759, 24552538 and 4 more]; GSTT1 [PMID 14727918, 31102647]; GSTZ1 [PMID 1846734, 25061110, 31102647]; MAOA [PMID 26721607, 26763401]; MAOB [PMID 26721607, 26763401, 30036687]; MPO [PMID 10994872, 21402134, 24246759, 25061110, 31102647, 31248982 and 1 more]; NQO1 [PMID 28478157, 29281794, 31629065].
CYP2D6 catalyses a step that precedes the step catalysed by NQO2 [PMID 24246759, 28478157, 29281794, 31629065]; OGG1 [PMID 15576237, 19193190]; PON1 [PMID 20353174, 23850985]; PON2 [PMID 20353174, 23850985]; PON3 [PMID 16099434, 16139510, 23850985]; SCT [PMID 16168596, 26763401]; SOD1 [PMID 19243126, 25061110]; SOD2 [PMID 22429591, 25061110]; SULT1A1 [PMID 10623578, 11181495, 17279779, 26763401]; SULT1A3 [PMID 10623578, 11181495, 14570759, 17279779, 19646966, 26763401]; UGT1A1 [PMID 12920162, 15625333, 16595712, 21241245]; UGT1A10 [PMID 12920162, 15625333, 16595712, 21241245]; UGT1A3 [PMID 12920162, 15625333, 16595712, 21241245]; UGT1A6 [PMID 12920162, 15625333, 16595712, 21241245]; UGT1A8 [PMID 12920162, 15625333, 16595712, 21241245]; UGT1A9 [PMID 12920162, 15625333, 16595712, 21241245]; UGT2B7 [PMID 11186130, 12756209, 12920162, 15286053, 15611481, 15625333 and 3 more].
CYP2D6 changes the state of ABCC1 [PMID 15579473, 31102647]; ACE2 [PMID 15932952, 33609497]; ADRB1 [PMID 1312942, 8203557, 9055195, 9593075, 10372227, 11562432 and 17 more]; ADRB2 [PMID 1848636, 10353628, 14730417, 15541258]; ADRB3 [PMID 14730417, 15541258]; AHR [PMID 18180859, 29681089, 29724254, 32376357]; AKR1B1 [PMID 11306073, 31102647]; AKT1 [PMID 25061110, 30296409]; ALB [PMID 8831264, 21402134, 23246481, 23791970, 25061110, 31102647]; AMY1A [PMID 25061110, 32714076]; ANXA5 [PMID 14726986, 15094477, 16076491]; APP [PMID 22906069, 25061110, 25211009]; AR [PMID 12970580, 24246759, 24555532, 29681089, 29777833]; AREG [PMID 22820758, 23159501, 23548138, 29681089]; ARL6IP5 [PMID 15625333, 16595712, 21241245, 21600884]; AS3MT [PMID 22955273, 25061110, 25349987, 27721063, 31102647]; ATF2 [PMID 21402134, 23288922, 23791922]; ATF4 [PMID 24515801, 31102647]; ATF6 [PMID 19675143, 20554909, 29681089]; ATM [PMID 25061110, 30296409]; ATP7A [PMID 21242307, 25061110]; ATP7B [PMID 21242307, 25061110]; BACH1 [PMID 21402134]; BAK1 [PMID 28189646, 29681089]; BCL2 [PMID 15625333, 16595712, 20190558, 21241245].
CYP2D6 changes the state of BCL2L1 [PMID 28189646, 29681089]; BECN1 [PMID 15625333, 16595712, 20190558, 20525898, 21241245, 25061110]; BID [PMID 11590188, 12576300, 15625333, 15799720, 16157298, 16219905 and 14 more]; BRD4 [PMID 24759736, 25061110]; CASP1 [PMID 21402134, 28814068, 29681089, 30878009, 31313453, 31836503 and 4 more]; CASP3 [PMID 9989825, 10936186, 12140745, 12672908, 14505808, 14726986 and 85 more]; CASP4 [PMID 21402134, 24053669]; CASP7 [PMID 19064679, 21402134, 24515801, 25061110, 31102647, 34077701]; CASP8 [PMID 21402134, 23288922, 24515801, 31102647]; CASP9 [PMID 12626342, 15541258, 15777082, 15876423, 19106745, 19675143 and 14 more]; CAV1 [PMID 21705337, 25061110, 25512378]; CAVIN1 [PMID 21705337, 25061110]; CCL2 [PMID 10359894, 10919993, 17618502, 18303122, 20026096, 20801209 and 13 more]; CCL21 [PMID 25061110, 33491125]; CCL25 [PMID 25061110, 33491125]; CCL26 [PMID 25061110, 33491125]; CCL5 [PMID 10359894, 10919993, 21963154, 25061110, 29681089, 31102647 and 1 more]; CCL8 [PMID 15625333, 16595712, 20564181, 21241245]; CD59 [PMID 12361925, 17045307, 25061110]; CDH1 [PMID 18791180, 25061110]; CDH5 [PMID 24211779, 25061110]; CDKN1A [PMID 25061110, 29486183]; CDKN2A [PMID 29681089, 31551408]; CEBPB [PMID 9378980, 25061110]; CKS1B [PMID 14726986, 15094477, 18371935].
CYP2D6 changes the state of CLU [PMID 21242307, 25061110]; CNR1 [PMID 27936172]; CNR2 [PMID 27936172]; CREB1 [PMID 21402134, 23288922]; CRP [PMID 19675143, 29681089]; CSF2 [PMID 10051702, 10645887, 11694458, 17618502, 19460412, 20801209 and 8 more]; CSF3 [PMID 20026096, 29681089]; CTNNB1 [PMID 21402134, 24211779, 25061110, 28886972]; CXCL1 [PMID 23638009, 25061110, 25219656, 27377055, 28555929, 29681089 and 2 more]; CXCL12 [PMID 21402134, 23559866]; CXCL5 [PMID 25061110, 33491125]; CXCL6 [PMID 25061110, 33491125]; CXCL8 [PMID 8969274, 10051702, 10359894, 10919993, 15337792, 15744755 and 46 more]; CYCS [PMID 15625333, 16595712, 19292871, 20525898, 21241245, 25061110]; CYP1A1 [PMID 18180859, 29681089, 29724254, 32376357]; CYP1A2 [PMID 16243959, 32278787]; CYP3A4 [PMID 18206979, 31102647]; DKK4 [PMID 25061110, 33491125]; DNMT1 [PMID 29681089, 31551408]; DNMT3B [PMID 29681089, 31551408]; DRD1 [PMID 12887611, 15985612, 26763401]; DRD2 [PMID 1380082, 8804920, 10639689, 10831489, 12191584, 15089809 and 22 more]; DRD3 [PMID 26763401, 30102254, 31323226]; DRD4 [PMID 26763401, 30102254, 31323226]; EDN1 [PMID 14623829, 20021702, 25061110].
CYP2D6 changes the state of EIF4E [PMID 9545260, 19771169, 25061110, 36083301]; EIF4EBP1 [PMID 9545260, 19771169, 25061110, 36083301]; EP300 [PMID 17395887, 29681089]; EREG [PMID 29681089, 29703138]; ESR1 [PMID 15253042, 29681089]; ESR2 [PMID 16243959, 22989670]; EZH2 [PMID 29681089, 31551408]; FGF2 [PMID 8849686, 15625333, 16595712, 20564181, 21241245, 25061110 and 2 more]; FGFR1 [PMID 8849686, 25061110]; FKBP1B [PMID 12743001, 15541258]; FN1 [PMID 15086456, 25061110]; FOS [PMID 21402134, 23791922]; FOSB [PMID 15294457, 15814102]; FOSL2 [PMID 15294457, 15814102]; GAPDH [PMID 21827172, 31102647]; GATA1 [PMID 21402134, 37329354]; GATA2 [PMID 21402134, 37329354]; GCLC [PMID 23377617, 26763401]; GSTA1 [PMID 12147362, 31102647]; GSTA3 [PMID 15454730, 15595823, 31102647]; GSTM1 [PMID 22085405, 31102647]; GSTZ1 [PMID 9396740, 11327815, 12852784, 15173170, 31102647]; H2AX [PMID 29616291]; HBA1 [PMID 21402134, 37329354]; HBB [PMID 21402134, 37329354].
CYP2D6 changes the state of HBD [PMID 21402134, 37329354]; HBG1 [PMID 21402134, 37329354]; HBG2 [PMID 21402134, 37329354]; HBM [PMID 21402134, 37329354]; HBP1 [PMID 21402134, 37329354]; HMGB1 [PMID 17513788, 25061110]; HMOX1 [PMID 21552291, 25061110]; HPRT1 [PMID 7508562, 22539617, 25061110]; HRAS [PMID 9345283, 21402134, 26047893, 31102647]; HRH1 [PMID 15482930, 15932952]; HSPA1A [PMID 17513788, 19675143, 25061110, 29681089]; HTR2A [PMID 7520908, 10639689, 12191584, 15089809, 16314884, 16948927 and 9 more]; HTR2C [PMID 14726986, 15094477, 18083778]; HTR3A [PMID 17360702, 26763401]; HTR3B [PMID 17360702, 26763401]; HTR7 [PMID 10639689, 15089809, 17541883, 18708991, 18996971, 19509219 and 5 more]; ICAM1 [PMID 25061110, 28214884]; IFNG [PMID 17079650, 18214930, 19159656, 28253935, 29202419, 29681089 and 2 more]; IKBKG [PMID 25061110, 30296409]; IL10 [PMID 17618502, 18214930, 21402134, 23559866, 23638009, 24246759 and 5 more]; IL13 [PMID 17079650, 18214930, 29681089, 31102647, 32725971, 36549504]; IL15 [PMID 21402134, 23559866]; IL17A [PMID 29681089, 31086988, 35670047]; IL18 [PMID 17630318, 18951874, 21402134, 25061110, 29681089, 36646296]; IL1A [PMID 15541258, 17467819, 21818627, 23962744, 28341207, 29103985 and 1 more].
CYP2D6 changes the state of IL1B [PMID 15744755, 17618502, 18406506, 18700232, 20026096, 20801209 and 19 more]; IL1R1 [PMID 16354686, 25061110]; IL1RN [PMID 21402134, 23559866]; IL2 [PMID 24246759, 29777833]; IL22 [PMID 25061110, 33491125]; IL24 [PMID 29681089, 29703138]; IL4 [PMID 18214930, 19159656, 23618096, 24246759, 29681089, 29777833 and 1 more]; IL5 [PMID 26588473, 29681089, 32725971]; IL6 [PMID 9378980, 10022265, 11216681, 15625333, 15744755, 16595712 and 62 more]; IL6ST [PMID 25061110, 33491125]; IL7 [PMID 20026096, 29681089]; INHA [PMID 15089809, 17541883, 18708991, 18838228, 20332423, 20563569 and 2 more]; INHBB [PMID 15089809, 17541883, 18708991, 18838228, 20332423, 20563569 and 2 more]; INS [PMID 18645345, 26763401]; JUN [PMID 15294457, 15814102, 21402134, 23288922, 23791922]; JUND [PMID 15294457, 15814102]; KCNH2 [PMID 14726986, 15094477, 15272206, 15541258, 15679475, 18701618 and 1 more]; KDM2A [PMID 29681089, 31551408]; KEAP1 [PMID 25061110, 25742418]; LEF1 [PMID 21402134, 28886972]; LHB [PMID 25061110, 33491125]; LTB4R2 [PMID 11006272, 12675279]; LYZ [PMID 29681089, 31301536]; MAP2K7 [PMID 25061110, 28939911]; MAP3K5 [PMID 25061110, 28939911].
CYP2D6 changes the state of MAPT [PMID 16180106, 26763401]; MDM2 [PMID 21552291, 25061110]; MIF [PMID 25061110, 33491125]; MIR122 [PMID 21402134, 23791922]; MMP1 [PMID 19337515, 29681089, 29731195]; MMP2 [PMID 15147517, 15531749, 15541258, 16936130, 18055817, 20424515 and 6 more]; MMP9 [PMID 15147517, 15531749, 15541258, 17015178, 17669387, 20424515 and 7 more]; MTOR [PMID 25061110, 30296409]; MUC5AC [PMID 29681089, 29787794]; MYD88 [PMID 16354686, 25061110]; NFE2L2 [PMID 21402134, 23290930, 24866057, 25061110, 29486183]; NFKB1 [PMID 9378980, 9973483, 10022265, 11961005, 16890772, 17640567 and 3 more]; NFKBIA [PMID 21347231, 25061110]; NMT1 [PMID 15932952, 36617552]; NOS3 [PMID 19105596, 25061110]; NOTCH1 [PMID 25061110, 25108166, 29681089, 33159583]; NR3C1 [PMID 24246759, 29777833]; OPRD1 [PMID 15625333, 16595712, 21241245, 21600884]; OPRM1 [PMID 226904, 2557556, 3011487, 3015659, 6131355, 8968362 and 10 more]; PARP1 [PMID 14505808, 14660655, 15198987, 15228596, 15876423, 15932952 and 39 more]; PDGFB [PMID 28189646, 29681089]; PIK3C3 [PMID 20525898, 25061110]; PPP2CA [PMID 21402134, 23288922]; PRL [PMID 1380082, 9696519, 9989566, 10084644, 11155212, 11561931 and 20 more]; PTGS2 [PMID 17395887, 29681089].
CYP2D6 changes the state of PTK2 [PMID 10534122, 11181820, 11329530, 11590188, 12140745, 12177198 and 99 more]; RELA [PMID 9378980, 9973483, 10022265, 11961005, 16890772, 17640567 and 5 more]; RYR2 [PMID 12743001, 15541258]; SELE [PMID 25061110, 28214884]; SIRT1 [PMID 25061110, 25512378, 31102647]; SLC18A2 [PMID 7912402, 26763401]; SLC6A2 [PMID 11082428, 15294457]; SLC6A4 [PMID 14726986, 15094477, 16272152]; SOD1 [PMID 15096637, 15620721, 23612299, 25061110, 26763401, 31102647 and 1 more]; SP1 [PMID 19105596, 25061110]; SPP1 [PMID 25061110, 33491125]; SRC [PMID 21402134, 23290930]; SREBF2 [PMID 18032389, 25061110]; TET1 [PMID 29681089, 31551408]; TGFA [PMID 22820758, 24555532, 29681089]; TGFB1 [PMID 11216681, 15744755, 29681089]; THRB [PMID 16243959, 18584933]; TIMP1 [PMID 29681089, 29716632, 31743964]; TLR4 [PMID 15625333, 16595712, 20178837, 21241245]; TNF [PMID 7539275, 8886760, 10919993, 11726202, 15613243, 15744755 and 41 more]; TNFRSF1A [PMID 15550384, 25061110, 33491125]; TNFSF13B [PMID 25061110, 33491125]; TOP2A [PMID 16243959, 22218491]; TP53 [PMID 12807757, 15242773, 21552291, 25061110, 31102647]; TRAF6 [PMID 16354686, 25061110].
CYP2D6 changes the state of TSLP [PMID 18049884, 29681089, 31743964]; VCAM1 [PMID 25061110, 28214884]; VDAC1 [PMID 20937774, 25061110, 28343033]; VDAC2 [PMID 25061110, 29229420]; VEGFA [PMID 17630318, 19910455, 21402134, 23559866, 25061110, 29124153 and 3 more]; XBP1 [PMID 21402134, 23885834, 24053669, 25061110].
CYP2D6 controls consumption of 1,1,1-Trichloro-2-(4-hydroxyphenyl)-2-(4-methoxyphenyl)ethane [PMID 9047321]; 1-(3-chlorophenyl)piperazine [PMID 8885123, 18238857]; 1-methyl-4-phenyl-1,2,3,6-tetrahydropyridine [PMID 12464242]; 3,4-Methylenedioxyamphetamine [PMID 19576971]; 3,4-methylenedioxymethamphetamine [PMID 12464242]; 3,5-xylenol [PMID 27665777]; 4-(N-nitrosomethylamino)-1-(3-pyridyl)butan-1-one [PMID 2070484, 25221795]; 4-Hydroxy-N-desmethyltamoxifen [PMID 29285606]; 4-[(1E)-1,2-diphenylbut-1-en-1-yl]phenol [PMID 29285606]; Auriculasin [PMID 31515991]; Bufuralol [PMID 9429232, 10933885, 11377097, 12401345, 12433797, 12464242 and 13 more]; Citalopram [PMID 9110356]; Citalopram analog [PMID 9110356]; Clonidine [PMID 31585114]; EC 1.1.1.34/EC 1.1.1.88 (hydroxymethylglutaryl-CoA reductase) inhibitor [PMID 17289397]; Hypaconitine [PMID 21550385]; Lasiocarpine [PMID 29616291]; Mequitazine [PMID 15863898]; Muscarinic Agonists [PMID 16041192]; N,N-Didesmethyltamoxifen [PMID 29285606]; N,N-diethyl-m-toluamide [PMID 11854147]; N-Desmethyltamoxifen [PMID 29285606]; Neferine [PMID 25451576]; Notopterol [PMID 32198085]; Ondansetron [PMID 12464242, 15286053].
CYP2D6 controls consumption of PhIP [PMID 17279779]; Sabeluzole [PMID 11259989]; Sudan I [PMID 17159775]; Tramadol [PMID 12191703, 14624403, 17361124, 17470523, 17570739, 18204346 and 3 more]; aconitine [PMID 21277363]; afimoxifene [PMID 29285606]; aflatoxin B1 [PMID 29616291]; almotriptan [PMID 12642466]; amitriptyline [PMID 16044105, 27320963]; amodiaquine [PMID 28478157, 31629065, 33259822]; amphetamine [PMID 29277574]; amphetamines [PMID 10911933]; arachidonic acid [PMID 12675279]; atomoxetine hydrochloride [PMID 17470523, 34431675]; benzene [PMID 10780264, 11701230, 17479406, 21402134]; bisphenol A [PMID 21402134]; bortezomib [PMID 15764713]; buprenorphine [PMID 12756210]; buspirone [PMID 15640381]; caffeine [PMID 15199075]; carvedilol [PMID 15001973, 16595916, 16849011, 17329852, 20686235, 21599570]; chelidonine [PMID 31102647]; chloroquine [PMID 12756207, 12920490]; chlorpromazine [PMID 19482014]; clopidogrel [PMID 19170597].
CYP2D6 controls consumption of clozapine [PMID 9812137, 15286053, 18809730, 27320963]; codeine [PMID 10911933, 11823760, 15286053, 15625333, 16595712, 17470523 and 2 more]; cyclophosphamide [PMID 11377097]; dacomitinib [PMID 34936353]; dapsone [PMID 19998329]; debrisoquin [PMID 3577206, 6220203, 6603386, 7903454, 8946814, 11673748 and 5 more]; desipramine [PMID 15172931, 15286053]; dextromethorphan [PMID 9429230, 9429232, 10911933, 11823760, 12433797, 14586384 and 27 more]; diaziquone [PMID 25061110]; diclofenac [PMID 24246759]; dimemorfan [PMID 19593786]; dimethocaine [PMID 24309420]; diquat [PMID 25061110]; domperidone [PMID 15327587]; doxorubicin [PMID 34801851]; dronedarone [PMID 29616291]; ellipticine [PMID 22917556]; ethanol [PMID 409715, 3675576, 8627510, 9028626, 9884161, 31102647]; eugenol [PMID 15576237]; fenproporex [PMID 15294457]; fluoxetine [PMID 8618711, 8885123, 10755579, 11673748, 14639062, 14716707 and 6 more]; gefitinib [PMID 15788367, 34936353]; imipramine [PMID 15286053, 15687478]; imiquimod [PMID 31111189]; isocarbophos [PMID 24752505].
CYP2D6 controls consumption of isoimperatorin [PMID 25500267]; lamotrigine [PMID 19961160]; lefetamine [PMID 26276083]; loratadine [PMID 15932952]; loxapine [PMID 21826677]; methamphetamine [PMID 27320963]; methiocarb [PMID 27665777]; methoxychlor [PMID 12167570, 12433799]; metoclopramide [PMID 16702617]; metoprolol [PMID 10848718, 11823760, 12172215, 12464242, 15286053, 15327588 and 4 more]; nicardipine [PMID 15863898]; nimesulide [PMID 26524229]; nortriptyline [PMID 17470523]; o-anisidine [PMID 15828049]; p-cresol [PMID 16174805]; paraquat [PMID 25061110]; parathion [PMID 12669189]; paroxetine [PMID 14639062, 15570195]; phenanthrene [PMID 9429232]; phencyclidine [PMID 16782764]; primaquine [PMID 12920490, 19616568]; promethazine [PMID 19814645]; propafenone [PMID 35442037]; propranolol [PMID 12464242, 15286053, 19853591, 21184751]; pyrantel [PMID 12920490].
CYP2D6 controls consumption of pyrrolidines [PMID 21053377]; quinidine [PMID 17702393]; risperidone [PMID 10639689, 12775973, 15260906, 15565299, 15669884, 16044105 and 8 more]; ritonavir [PMID 15286053]; safrole [PMID 20507880]; saracatinib [PMID 27769111]; sertraline [PMID 15547048]; sparteine [PMID 11907490]; tamoxifen [PMID 14652237, 15632378, 15961252, 19189212, 20123649, 29285606]; tegaserod [PMID 11560869]; thioridazine [PMID 19482014]; ticlopidine [PMID 19170597]; tofacitinib [PMID 31414593]; tolterodine tartrate [PMID 10583026, 28087463]; triflumuron [PMID 31082524]; tyramine [PMID 26763401]; veliparib [PMID 21436403]; venlafaxine hydrochloride [PMID 10774634, 10877013, 10933885, 16044105, 16958828, 18214456 and 2 more]; vernakalant [PMID 18927241]; yohimbine [PMID 15289791].
CYP2D6 controls expression of ATF4 [PMID 36083301]; ATF6 [PMID 36083301]; DDIT3 [PMID 36083301]; EIF2AK3 [PMID 36083301]; EPO [PMID 21566342]; ERN1 [PMID 36083301]; HBG2; IL1B [PMID 15576237]; TOP2A [PMID 29616291]; VEGFA [PMID 21566342].
CYP2D6 controls production of 1,4-naphthoquinone [PMID 16243959]; 1-naphthol [PMID 16243959]; 4'-hydroxydiclofenac [PMID 24246759]; 4'-hydroxypropanolol [PMID 21184751]; 4-(methylsulfinyl)phenol [PMID 27665777]; 4-Hydroxy-N-desmethyltamoxifen; 4-Hydroxyclonidine [PMID 31585114]; 5-hydroxydiclofenac [PMID 24246759]; 8-hydroxy-2'-deoxyguanosine [PMID 15576237]; Clozapine N-oxide [PMID 18809730, 27320963]; Desethylchloroquine [PMID 12756207]; N-Desmethyltamoxifen [PMID 29285606]; N-acetyl-1,4-benzoquinone imine [PMID 10741631, 24552538, 24661219]; N-acetyl-S-phenyl-L-cysteine [PMID 10780264]; N-desmethylclozapine [PMID 18809730]; a-Methyldopamine [PMID 19576971]; amitriptylinoxide [PMID 27320963]; amphetamine [PMID 15294457]; antioxidant [PMID 29555325]; coumarins [PMID 23850985]; debrisoquin [PMID 11673748]; desloratadine [PMID 15932952]; dextrorphan [PMID 15155557, 15988119, 21606622, 21915887, 23850985, 29555536 and 1 more]; dopamine [PMID 26763401]; fluoxetine [PMID 14726986, 15094477].
CYP2D6 controls production of glutathione [PMID 31102647]; hydrogen peroxide [PMID 25061110]; hydroquinone [PMID 21402134]; imipramine oxide [PMID 27320963]; metoprolol [PMID 15541258]; morphine [PMID 15625333, 16595712, 21241245]; paliperidone palmitate [PMID 10639689, 15089809, 17541883]; perhexiline [PMID 36083301]; risperidone [PMID 15089809, 17541883, 18708991, 20332423, 20563569, 22623266 and 1 more]; trans-1,2-dihydronaphthalene-1,2-diol [PMID 16243959].
CYP2D6 has its expression controlled by POR.
CYP2D6 has its state changed by ABCC1 [PMID 12018890, 23052202, 26598702]; AQP9 [PMID 15336539, 16968895, 19100828, 23563754, 25953102, 26598702]; CSF3 [PMID 22940758, 26598702]; SLC2A1 [PMID 17064664, 26598702].
CYP2D6 is affected by (-)-maackiain [PMID 29753067]; (E,E)-germacrone [PMID 23850985]; 3,4-methylenedioxymethamphetamine [PMID 16049126, 24211539]; 3-methylthiopropanal [PMID 15576237]; 4-Hydroxy-N-desmethyltamoxifen [PMID 24894748]; 5-methoxy-N,N-diisopropyltryptamine [PMID 26599973]; 5-methoxyindole [PMID 18420780]; 5-methoxytryptamine; 5-methyltryptamine [PMID 26599973]; AB-Fubinaca [PMID 33050066]; Arsenic Trioxide [PMID 26598702]; Cannabidivarin [PMID 21821735]; Carnosol [PMID 34592323]; Desethylchloroquine [PMID 11124226]; Dihydrocorynantheine [PMID 31707106]; Gold [PMID 28433809, 36057382]; HET0016 [PMID 11375247]; Licochalcone A [PMID 26100226]; Melarsoprol [PMID 11124226]; Mitragynine [PMID 23274770, 31707106]; N,N-diisopropyltryptamine [PMID 26599973]; N-Nitrosopyrrolidine [PMID 32234424]; NADP [PMID 32198085]; Norbuprenorphine [PMID 12756210]; Notopterol [PMID 32198085].
CYP2D6 is affected by O-methyleugenol [PMID 32234424]; Resveratrol [PMID 18420780, 20716633]; Rhein [PMID 33438235]; Rosiglitazone [PMID 12642470]; Salinomycin [PMID 26282489]; Senkirkine [PMID 26100227]; Shikonin [PMID 28941798]; Thioctic Acid [PMID 24120545]; Zinc deficiency [PMID 18356318]; aflatoxin B1 [PMID 27153756]; ajmalicine [PMID 15930738]; all-trans-retinoic acid [PMID 18420780]; alpha-methyltryptamine [PMID 26599973]; aminoquinoline [PMID 18563832]; amiodarone [PMID 16449812, 19774075]; amitriptyline [PMID 18359012, 18359183]; antioxidant [PMID 32198085]; aristolochic acid A [PMID 33212167]; barnidipine [PMID 10805063]; benidipine [PMID 10805063]; benzo[a]pyrene [PMID 16269432, 27901495, 32234424]; benzo[b]fluoranthene [PMID 16269432]; beta-naphthoflavone [PMID 22258563]; bis(2-ethylhexyl) phthalate [PMID 30017959, 34801851]; buprenorphine [PMID 12756210].
CYP2D6 is affected by butyric acid [PMID 30439556]; calciol [PMID 18420780]; cannabidiol [PMID 21821735, 24667653]; capsaicin [PMID 22375877]; carbendazim [PMID 20183062]; chloroquine [PMID 12756207]; chlorpyrifos [PMID 16757081, 20183062]; cimetidine [PMID 17651725, 19909766]; cinacalcet [PMID 16680561]; corticosterone [PMID 35301062]; curcumin [PMID 33582110]; cyclodextrin [PMID 15665498]; cyhalothrin [PMID 20183062]; cypermethrin [PMID 18420780]; daidzein [PMID 18420780]; deltamethrin [PMID 20183062]; diarylheptanoid [PMID 23850985]; diazinon [PMID 16757081]; dibenz[a,h]anthracene [PMID 16269432]; dihydrocapsaicin [PMID 22375877]; dihydroergotamine [PMID 18420780]; dimethyl sulfoxide [PMID 11368792]; dopamine [PMID 18420780]; emodin [PMID 33438235]; ethambutol [PMID 24910189].
CYP2D6 is affected by ethanol [PMID 30373287, 35301062]; eupatorin [PMID 21276781]; fenvalerate [PMID 20183062]; fipronil [PMID 31278966]; fluoxetine [PMID 9681092, 10583026, 11145498, 12173784, 15687478, 16595712 and 2 more]; formononetin [PMID 26278343]; glutathione [PMID 32198085]; gold molecular entity [PMID 34973136]; hemin [PMID 11368792]; hexachlorocyclohexane [PMID 20035023]; hydroxychloroquine [PMID 10848718]; isatin [PMID 15056799]; isoproturon [PMID 18420780]; ivermectin [PMID 11124226, 18420780]; ketoconazole [PMID 15618748, 18420780, 19230594, 24120545]; mangiferin [PMID 22815239]; manidipine [PMID 10805063]; methadone [PMID 16089243, 16595712]; methoxsalen [PMID 18420780]; methoxychlor [PMID 18420780]; myricetin [PMID 29753067]; naphthalene [PMID 20500019]; nicardipine [PMID 10805063, 15863898]; niclosamide [PMID 11124226]; nortriptyline [PMID 18359012].
CYP2D6 is affected by obeticholic acid [PMID 27939613]; olivetol [PMID 21821735]; oxatomide [PMID 15684493]; paclitaxel [PMID 19909766]; paroxetine [PMID 7485639, 10470702, 11673748, 12173784, 12378847, 15632378 and 5 more]; pentamidine [PMID 11124226]; perfluorodecanoic acid [PMID 35121066]; perfluoroheptanoic acid [PMID 35121066]; perfluorohexanesulfonic acid [PMID 35121066]; perfluorooctane-1-sulfonic acid [PMID 21964418, 35121066]; perfluorooctanoic acid [PMID 35121066]; phenobarbital [PMID 19909766, 35881160]; phenthoate [PMID 20183062]; poly(ethylene imine) [PMID 28433809]; poly(styrene) [PMID 19909766]; potassium dichromate [PMID 18332044]; prochloraz [PMID 20035023]; proguanil [PMID 11124226]; quercetin [PMID 18420780, 24120545, 29753067]; quinidine [PMID 8819299, 10828259, 11377097, 11560869, 11673748, 12464242 and 28 more]; rifampicin [PMID 19041851, 33844597]; rubiadin [PMID 33438235]; safrole [PMID 15778010]; sarpogrelate [PMID 24167220]; serpentine [PMID 15930738].
CYP2D6 is affected by sibutramine [PMID 23777987]; sodium arsenite [PMID 11368792]; sophoranone [PMID 29753067]; tamoxifen [PMID 19812351]; tegaserod [PMID 11560869]; terbinafine [PMID 24894748]; ticlopidine [PMID 10759690]; titanium dioxide [PMID 34973136]; trans-cinnamic acid [PMID 15072549]; tranylcypromine [PMID 24120545]; triclosan [PMID 29849464]; tryptamines [PMID 26599973]; valproic acid [PMID 29154799, 29501571]; venlafaxine hydrochloride [PMID 15632378]; warfarin [PMID 18420780]; zerumbone [PMID 36122806].
CYP2D6 is in a complex with AHR.